ATM (ataxia telangiectasia mutated) (part 2 of 3)
Signalling relations curated in SPIKE. Organism: Homo sapiens.

- Downstream: ATM regulates (effect not stated) PLEC by phosphorylation [Matsuoka 2007, PMID 17525332]
- Downstream: ATM regulates (effect not stated) RANBP2 by phosphorylation [Olsen 2010, PMID 20068231]
- Downstream: ATM regulates (effect not stated) DMD by phosphorylation [Olsen 2010, PMID 20068231]
- Downstream: ATM regulates (effect not stated) RAVER1 by phosphorylation [Olsen 2010, PMID 20068231]
- Downstream: ATM regulates (effect not stated) BRD8 by phosphorylation [Olsen 2010, PMID 20068231]
- Downstream: ATM regulates (effect not stated) DHX8 by phosphorylation [Olsen 2010, PMID 20068231]
- Downstream: ATM regulates (effect not stated) SP100 by phosphorylation [Bennetzen 2010, PMID 20164059]
- Downstream: ATM regulates (effect not stated) TOP1 by phosphorylation [Bennetzen 2010, PMID 20164059]
- Downstream: ATM regulates (effect not stated) ZC3H18 by phosphorylation [Bennetzen 2010, PMID 20164059]
- Downstream: ATM regulates (effect not stated) CHAMP1 by phosphorylation [Bennetzen 2010, PMID 20164059]
- Downstream: ATM regulates (effect not stated) OSR1 by phosphorylation [Bennetzen 2010, PMID 20164059]
- Downstream: ATM regulates (effect not stated) PPP1R7 by phosphorylation [Bennetzen 2010, PMID 20164059]
- Downstream: ATM regulates (effect not stated) SLTM by phosphorylation [Matsuoka 2007, PMID 17525332] [Bennetzen 2010, PMID 20164059]
- Downstream: ATM regulates (effect not stated) SLU7 by phosphorylation [Bennetzen 2010, PMID 20164059]
- Downstream: ATM regulates (effect not stated) DNTTIP2 by phosphorylation [Bennetzen 2010, PMID 20164059]
- Downstream: ATM regulates (effect not stated) CELF6 by phosphorylation [Bennetzen 2010, PMID 20164059]
- Downstream: ATM activates (+) SRSF1 by phosphorylation [Kato 2008, PMID 18070599]
- Downstream: ATM inhibits (-) UPF1 by phosphorylation [M?ller 2007, PMID 18158334]
- Downstream: ATM activates (+) NABP2 by phosphorylation [Richard 2008, PMID 18449195]
- Downstream: ATM activates (+) FBXO31 by phosphorylation [Santra 2009, PMID 19412162]
- Downstream: ATM inhibits (-) ATF1 by phosphorylation [Shanware 2010, PMID 20730097]
- Downstream: ATM regulates (effect not stated) HNRNPC by phosphorylation. Shelly
- Downstream: ATM regulates (effect not stated) HNRNPK by phosphorylation. Shelly
- Downstream: ATM regulates (effect not stated) HSPA5 by phosphorylation. Shelly
- Downstream: ATM regulates (effect not stated) HSPB1 by phosphorylation. Shelly
- Downstream: ATM regulates (effect not stated) ILF3 by phosphorylation. Shelly
- Downstream: ATM regulates (effect not stated) ITPR1 by phosphorylation. Shelly
- Downstream: ATM regulates (effect not stated) JUP by phosphorylation. Shelly
- Downstream: ATM regulates (effect not stated) KARS1 by phosphorylation. Shelly
- Downstream: ATM regulates (effect not stated) LCN1 by phosphorylation. Shelly
- Downstream: ATM regulates (effect not stated) LIG3 by phosphorylation. Shelly
- Downstream: ATM regulates (effect not stated) DNM1 by phosphorylation. Shelly
- Downstream: ATM regulates (effect not stated) DSG1 by phosphorylation. Shelly
- Downstream: ATM regulates (effect not stated) ELAVL2 by phosphorylation. Shelly
- Downstream: ATM regulates (effect not stated) GAPDH by phosphorylation. Shelly
- Downstream: ATM regulates (effect not stated) DSP by phosphorylation. Shelly [Olsen 2010, PMID 20068231]
- Downstream: ATM regulates (effect not stated) EEF1A1 by phosphorylation. Shelly
- Downstream: ATM regulates (effect not stated) GRIA2 by phosphorylation. Shelly
- Downstream: ATM regulates (effect not stated) HNRNPAB by phosphorylation. Shelly
- Downstream: ATM regulates (effect not stated) GGT7 by phosphorylation. Shelly
- Downstream: ATM regulates (effect not stated) SFN by phosphorylation. Shelly
- Downstream: ATM inhibits (-) CEP63 by phosphorylation. Checked in the Xenopus but not yet in Human or Mouse. [Smith 2009, PMID 19182792]
- Downstream: ATM activates (+) AVEN by phosphorylation [Guo 2008, PMID 18571408]
- Downstream: ATM activates (+) SMARCC2 by phosphorylation [Peng 2009, PMID 19525936]
- Downstream: ATM regulates (effect not stated) WAPL by phosphorylation
- Downstream: ATM regulates (effect not stated) BCLAF1 by phosphorylation
- Downstream: ATM regulates (effect not stated) DHX30 by phosphorylation
- Downstream: ATM regulates (effect not stated) DDX21 by phosphorylation
- Downstream: ATM regulates (effect not stated) SETD1A by phosphorylation
- Downstream: ATM regulates (effect not stated) TF by phosphorylation
- Downstream: ATM regulates (effect not stated) SMARCD2 by phosphorylation
- Downstream: ATM regulates (effect not stated) SMARCD1 by phosphorylation
- Downstream: ATM regulates (effect not stated) SMARCC1 by phosphorylation
- Downstream: ATM regulates (effect not stated) RPS27A by phosphorylation
- Downstream: ATM regulates (effect not stated) HNRNPM by phosphorylation
- Downstream: ATM regulates (effect not stated) SERPINA1 by phosphorylation
- Downstream: ATM regulates (effect not stated) PRMT1 by phosphorylation
- Downstream: ATM regulates (effect not stated) HSPA1B by phosphorylation
- Downstream: ATM regulates (effect not stated) HSPD1 by phosphorylation
- Downstream: ATM regulates (effect not stated) LGALS7 by phosphorylation
- Downstream: ATM regulates (effect not stated) XRCC6 by phosphorylation
- Downstream: ATM regulates (effect not stated) AMPD2 by phosphorylation
- Downstream: ATM regulates (effect not stated) HNRNPU by phosphorylation
- Downstream: ATM regulates (effect not stated) GTF3C2 by phosphorylation
- Downstream: ATM activates (+) ATF2 by phosphorylation [Bhoumik 2005, PMID 15916964]
- Downstream: ATM regulates (effect not stated) PPAN by phosphorylation
- Downstream: ATM regulates (effect not stated) CHD8 by phosphorylation
- Downstream: ATM regulates (effect not stated) ARID2 by phosphorylation
- Downstream: ATM activates (+) EP300 by phosphorylation [Jang 2010, PMID 20471956]
- Downstream: ATM regulates (effect not stated) BICRAL by phosphorylation
- Downstream: ATM regulates (effect not stated) SMC5 by phosphorylation
- Downstream: ATM regulates (effect not stated) GNL3 by phosphorylation
- Downstream: ATM regulates (effect not stated) PRPF6 by phosphorylation
- Downstream: ATM regulates (effect not stated) PRPF40A by phosphorylation
- Downstream: ATM regulates (effect not stated) CALML5 by phosphorylation
- Downstream: ATM regulates (effect not stated) CNTNAP1 by phosphorylation. Shelly
- Downstream: ATM regulates (effect not stated) EEA1 by phosphorylation. Shelly
- Downstream: ATM regulates (effect not stated) H4C1 by phosphorylation. Shelly
- Downstream: ATM regulates (effect not stated) PLA2G7 by phosphorylation. Shelly
- Downstream: ATM regulates (effect not stated) CCT3 by phosphorylation. Shelly
- Downstream: ATM regulates (effect not stated) TARS1 by phosphorylation. Shelly
- Downstream: ATM regulates (effect not stated) SRPK2 by phosphorylation. Shelly
- Downstream: ATM regulates (effect not stated) SPTA1 by phosphorylation. Shelly
- Downstream: ATM regulates (effect not stated) SRSF4 by phosphorylation. Shelly
- Downstream: ATM inhibits (-) TRIM28 by phosphorylation [Li 2010, PMID 20424263] [Li 2007, PMID 17942393]
- Downstream: ATM regulates (effect not stated) S100A9 by phosphorylation. Shelly
- Downstream: ATM regulates (effect not stated) RAD21 by phosphorylation. Shelly
- Downstream: ATM regulates (effect not stated) PAFAH1B2 by phosphorylation. Shelly
- Downstream: ATM regulates (effect not stated) NSF by phosphorylation. Shelly
- Downstream: ATM regulates (effect not stated) POLR2B by phosphorylation. Shelly
- Downstream: ATM regulates (effect not stated) PIP by phosphorylation. Shelly
- Downstream: ATM regulates (effect not stated) NCAM1 by phosphorylation. Shelly
- Downstream: ATM regulates (effect not stated) MAP3K5 by phosphorylation. Shelly
- Downstream: ATM regulates (effect not stated) NEFM by phosphorylation. Shelly
- Downstream: ATM regulates (effect not stated) NUCLEOLIN by phosphorylation. Shelly
- Downstream: ATM regulates (effect not stated) TRPM3 by phosphorylation. Shelly
- Downstream: ATM regulates (effect not stated) GCC1 by phosphorylation. Shelly
- Downstream: ATM regulates (effect not stated) UBE2O by phosphorylation. Shelly
- Downstream: ATM regulates (effect not stated) CACNA2D3 by phosphorylation. Shelly
- Downstream: ATM regulates (effect not stated) CSN1S2AP by phosphorylation. Shelly
- Downstream: ATM regulates (effect not stated) PCMTD1 by phosphorylation. Shelly
- Downstream: ATM regulates (effect not stated) TMEM54 by phosphorylation. Shelly
- Downstream: ATM regulates (effect not stated) MIS18BP1 by phosphorylation. Shelly
- Downstream: ATM regulates (effect not stated) TRIM33 by phosphorylation. Shelly
- Downstream: ATM regulates (effect not stated) YWHAQ by phosphorylation. Shelly
- Downstream: ATM regulates (effect not stated) NFASC by phosphorylation. Shelly
- Downstream: ATM regulates (effect not stated) SNRNP200 by phosphorylation. Shelly
- Downstream: ATM regulates (effect not stated) SF3B1 by phosphorylation. Shelly
- Downstream: ATM regulates (effect not stated) NCDN by phosphorylation. Shelly
- Downstream: ATM regulates (effect not stated) STOML2 by phosphorylation. Shelly
- Downstream: ATM regulates (effect not stated) PABPC1 by phosphorylation. Shelly
- Downstream: ATM regulates (effect not stated) PITPNM1 by phosphorylation. Shelly
- Downstream: ATM regulates (effect not stated) CTR9 by phosphorylation. Shelly
- Downstream: ATM regulates (effect not stated) DNHD1 by phosphorylation [Matsuoka 2007, PMID 17525332]
- Downstream: ATM regulates (effect not stated) BEND4 by phosphorylation [Matsuoka 2007, PMID 17525332]
- Downstream: ATM regulates (effect not stated) ZKSCAN4 by phosphorylation [Matsuoka 2007, PMID 17525332]
- Downstream: ATM regulates (effect not stated) ALB by phosphorylation. Shelly
- Downstream: ATM regulates (effect not stated) GTF2H5 by phosphorylation [Matsuoka 2007, PMID 17525332]
- Downstream: ATM regulates (effect not stated) ATP1A3 by phosphorylation. Shelly
- Downstream: ATM regulates (effect not stated) ANXA2 by phosphorylation. Shelly
- Downstream: ATM regulates (effect not stated) ANXA1 by phosphorylation. Shelly
- Downstream: ATM regulates (effect not stated) ATP6V1A by phosphorylation. Shelly
- Downstream: ATM regulates (effect not stated) KIF1A by phosphorylation. Shelly
- Downstream: ATM regulates (effect not stated) CACNA2D1 by phosphorylation. Shelly
- Downstream: ATM regulates (effect not stated) CDH13 by phosphorylation. Shelly
- Downstream: ATM regulates (effect not stated) CLTC by phosphorylation. Shelly
- Downstream: ATM regulates (effect not stated) CNTN1 by phosphorylation. Shelly
- Downstream: ATM regulates (effect not stated) CSN1S1 by phosphorylation. Shelly
- Downstream: ATM regulates (effect not stated) CSN2 by phosphorylation. Shelly
- Downstream: ATM regulates (effect not stated) DHX15 by phosphorylation. Shelly
- Downstream: ATM regulates (effect not stated) DDX5 by phosphorylation. Shelly
- Downstream: ATM activates (+) RIF1 by phosphorylation [Stokes 2007, PMID 18077418] [Silverman 2004, PMID 15342490]
- Downstream: ATM inhibits (-) ZNF420 by phosphorylation [Wang 2010, PMID 20713054]
- Downstream: ATM activates (+) BLM by phosphorylation [Ababou 2000, PMID 11146546] [Beamish 2002, PMID 12034743]
- Downstream: ATM activates (+) E2F1 by phosphorylation [Lin 2001, PMID 11459832]
- Downstream: ATM regulates (effect not stated) COPS3 by phosphorylation [Matsuoka 2007, PMID 17525332]
- Downstream: ATM activates (+) SP1 by phosphorylation [Olofsson 2007, PMID 18171990] [Iwahori 2008, PMID 18619531]
- Downstream: ATM activates (+) SMC1A by phosphorylation [Kim st 2002, PMID 11877376]
- Downstream: ATM inhibits (-) MDM4 by phosphorylation. S403 [Pereg 2005, PMID 15788536]
- Downstream: ATM activates (+) DCLRE1C by phosphorylation [Zhang 2004, PMID 15456891] [Poinsignon 2004, PMID 15468306]
- Downstream: ATM regulates (effect not stated) MRE11 by phosphorylation. Reported by Martin Lavin in ATW05 (Ser676 and S678)
- Downstream: ATM activates (+) DNA-PK by phosphorylation, acting on PRKDC. Reported by David Chen in the ATW05. DNA-PKcs is phosphorylated on T2609 and S2056. [Chen 2007, PMID 17189255]
- Downstream: ATM inhibits (-) SIAH1 by phosphorylation [Bitomsky 2009, PMID 19788416]
- Downstream: ATM inhibits (-) the regulation of HIPK2 by SIAH1 by phosphorylation, acting on HIPK2 [Bitomsky 2009, PMID 19788416]
- Downstream: ATM regulates (effect not stated) DPYSL4 by phosphorylation [Matsuoka 2007, PMID 17525332]
- Downstream: ATM regulates (effect not stated) ARFGEF2 by phosphorylation [Matsuoka 2007, PMID 17525332]
- Downstream: ATM regulates (effect not stated) SPAG5 by phosphorylation [Olsen 2010, PMID 20068231] [Matsuoka 2007, PMID 17525332]
- Downstream: ATM regulates (effect not stated) PRPF8 by phosphorylation. Shelly [Matsuoka 2007, PMID 17525332]
- Downstream: ATM regulates (effect not stated) RAD51AP1 by phosphorylation [Matsuoka 2007, PMID 17525332]
- Downstream: ATM regulates (effect not stated) TAF6L by phosphorylation [Matsuoka 2007, PMID 17525332]
- Downstream: ATM regulates (effect not stated) POP4 by phosphorylation [Matsuoka 2007, PMID 17525332]
- Downstream: ATM regulates (effect not stated) ZMYND11 by phosphorylation [Matsuoka 2007, PMID 17525332]
- Downstream: ATM regulates (effect not stated) ZNRD2 by phosphorylation [Matsuoka 2007, PMID 17525332]
- Downstream: ATM regulates (effect not stated) LAMTOR5 by phosphorylation [Matsuoka 2007, PMID 17525332]
- Downstream: ATM regulates (effect not stated) MAGED2 by phosphorylation [Matsuoka 2007, PMID 17525332]
- Downstream: ATM regulates (effect not stated) USP19 by phosphorylation [Matsuoka 2007, PMID 17525332]
- Downstream: ATM regulates (effect not stated) RUVBL2 by phosphorylation [Matsuoka 2007, PMID 17525332]
- Downstream: ATM regulates (effect not stated) POLR1G by phosphorylation [Olsen 2010, PMID 20068231] [Matsuoka 2007, PMID 17525332]
- Downstream: ATM regulates (effect not stated) POP1 by phosphorylation [Matsuoka 2007, PMID 17525332]
- Downstream: ATM regulates (effect not stated) DBF4 by phosphorylation [Matsuoka 2007, PMID 17525332]
- Downstream: ATM regulates (effect not stated) EHMT2 by phosphorylation [Matsuoka 2007, PMID 17525332]
- Downstream: ATM regulates (effect not stated) UTP14A by phosphorylation [Matsuoka 2007, PMID 17525332]
- Downstream: ATM regulates (effect not stated) SRCAP by phosphorylation [Matsuoka 2007, PMID 17525332]
- Downstream: ATM regulates (effect not stated) ZNF460 by phosphorylation [Matsuoka 2007, PMID 17525332]
- Downstream: ATM regulates (effect not stated) TERF1 by phosphorylation. TERF1 is Pin2 Ser219. [Kishi S 2001, PMID 11375976]
- Downstream: ATM activates (+) RAD17 by phosphorylation. S635, S645 [Bao S 2001, PMID 11418864] [Post S 2001, PMID 11687627]
- Downstream: ATM inhibits (-) the regulation of TP53 by MDM2 by phosphorylation, acting on MDM2. Phosphorylation on Mdm2-Ser395
- Downstream: ATM activates (+) NBN by phosphorylation [Lee 2003, PMID 12861053] [Vermeulen 2003, PMID 12814430]
- Downstream: ATM activates (+) BRCA1 by phosphorylation [Gatei 2001, PMID 11278964] [Cortez 1999, PMID 10550055]
- Downstream: ATM activates (+) TP53 by phosphorylation. Ser15 [Khanna 1998, PMID 9843217] [Canman 1998, PMID 9733515] [Matsuoka 2007, PMID 17525332] [Banin 1998, PMID 9733514]
- Downstream: ATM regulates (effect not stated) RAD9A by phosphorylation. Ser272 [Chen MJ 2001, PMID 11278446]
- Downstream: ATM activates (+) CHEK2 by phosphorylation. At the beginning of this reaction, 1 molecule of 'ATP', and 1 molecule of 'Chk2' are present. At the end of this reaction, 1 molecule of 'phospho-Chk2', and 1 molecule of 'ADP' are present.

This reaction takes place in the 'nucleus' and  is mediated by the 'kinase activity' of 'phospho-ATM (Ser 1981)'.
Generated from Reactome catalysis kinase_activity_of_phospho_ATM__Ser_1981___nucleoplasm_3 and reaction Phosphorylation and activation of CHK2 by ATM(Phosphorylation_and_activation_of_CHK2_by_ATM) [Blasina 1999, PMID 9889122] [Foray N 2003, PMID 12773400]
- Downstream: ATM inhibits (-) the regulation of BRCA1 by RBBP8 by phosphorylation, acting on RBBP8. RBBP8 is CtIP (BRCA1 inhibitor) [Li S 2000, PMID 10910365]
- Downstream: ATM activates (+) BARD1 by phosphorylation [Kim 2006, PMID 16651405]
- Downstream: ATM inhibits (-) PP2A by phosphorylation, acting on PTPA [Goodarzi 2004, PMID 15510216]
- Downstream: ATM activates (+) CEP164 by phosphorylation [Sivasubramaniam 2008, PMID 18283122]
- Downstream: ATM regulates (effect not stated) C1QBP by phosphorylation [Kato 2008, PMID 18070599]
- Downstream: ATM inhibits (-) CFLAR [Stagni 2008, PMID 17932249]
- Downstream: ATM activates (+) DCLRE1A by phosphorylation [Zhang 2004, PMID 15456891] [Akhter 2008, PMID 18848520]
- Downstream: ATM regulates (effect not stated) DHX9 by phosphorylation
- Downstream: ATM regulates (effect not stated) MATR3 by phosphorylation [Matsuoka 2007, PMID 17525332] [Mu 2007, PMID 17478428]
- Downstream: ATM regulates (effect not stated) LRRC41 by phosphorylation [Matsuoka 2007, PMID 17525332]
- Downstream: ATM regulates (effect not stated) ZBTB18 by phosphorylation [Matsuoka 2007, PMID 17525332]
- Downstream: ATM regulates (effect not stated) N4BP2L2 by phosphorylation [Matsuoka 2007, PMID 17525332]
- Downstream: ATM regulates (effect not stated) RBM14 by phosphorylation [Matsuoka 2007, PMID 17525332]
- Downstream: ATM regulates (effect not stated) DDX17 by phosphorylation [Matsuoka 2007, PMID 17525332]
- Downstream: ATM regulates (effect not stated) SYNCRIP by phosphorylation [Matsuoka 2007, PMID 17525332]
- Downstream: ATM regulates (effect not stated) ARIH2 by phosphorylation [Matsuoka 2007, PMID 17525332]
- Downstream: ATM regulates (effect not stated) YAP1 by phosphorylation [Matsuoka 2007, PMID 17525332]
- Downstream: ATM regulates (effect not stated) SCML2 by phosphorylation [Matsuoka 2007, PMID 17525332]
- Downstream: ATM regulates (effect not stated) SF3A1 by phosphorylation [Matsuoka 2007, PMID 17525332]
- Downstream: ATM regulates (effect not stated) SUGP2 by phosphorylation [Matsuoka 2007, PMID 17525332]
- Downstream: ATM regulates (effect not stated) AKAP9 by phosphorylation [Matsuoka 2007, PMID 17525332]
- Downstream: ATM regulates (effect not stated) ALYREF by phosphorylation [Matsuoka 2007, PMID 17525332]
- Downstream: ATM regulates (effect not stated) RBM6 by phosphorylation [Matsuoka 2007, PMID 17525332]
- Downstream: ATM regulates (effect not stated) STUB1 by phosphorylation [Matsuoka 2007, PMID 17525332]
- Downstream: ATM regulates (effect not stated) STX6 by phosphorylation [Matsuoka 2007, PMID 17525332]
- Downstream: ATM regulates (effect not stated) SPEG by phosphorylation [Matsuoka 2007, PMID 17525332]
- Downstream: ATM regulates (effect not stated) HUWE1 by phosphorylation [Matsuoka 2007, PMID 17525332]
- Downstream: ATM regulates (effect not stated) YAF2 by phosphorylation [Matsuoka 2007, PMID 17525332]
- Downstream: ATM regulates (effect not stated) RAD50 by phosphorylation [Linding 2007, PMID 17570479]
- Downstream: ATM activates (+) TOPBP1 by phosphorylation. Xenopus [Yoo 2009, PMID 19279141]
- Downstream: ATM regulates (effect not stated) SH3PXD2A by phosphorylation [Matsuoka 2007, PMID 17525332]
- Downstream: ATM regulates (effect not stated) MTFR1 by phosphorylation [Matsuoka 2007, PMID 17525332]
- Downstream: ATM regulates (effect not stated) MDC1 by phosphorylation [Matsuoka 2007, PMID 17525332]
- Downstream: ATM regulates (effect not stated) PHF14 by phosphorylation [Matsuoka 2007, PMID 17525332]
- Downstream: ATM regulates (effect not stated) N4BP1 by phosphorylation [Matsuoka 2007, PMID 17525332]
- Downstream: ATM regulates (effect not stated) RAPGEF2 by phosphorylation [Matsuoka 2007, PMID 17525332]
- Downstream: ATM regulates (effect not stated) CROCC by phosphorylation [Matsuoka 2007, PMID 17525332]
- Downstream: ATM regulates (effect not stated) USP6NL by phosphorylation [Matsuoka 2007, PMID 17525332]
- Downstream: ATM regulates (effect not stated) USP34 by phosphorylation [Matsuoka 2007, PMID 17525332]
- Downstream: ATM regulates (effect not stated) SART3 by phosphorylation [Matsuoka 2007, PMID 17525332]
- Downstream: ATM regulates (effect not stated) ROCK2 by phosphorylation [Matsuoka 2007, PMID 17525332]
- Downstream: ATM regulates (effect not stated) VPS4B by phosphorylation [Matsuoka 2007, PMID 17525332]
- Downstream: ATM regulates (effect not stated) MAP4K4 by phosphorylation [Matsuoka 2007, PMID 17525332]
- Downstream: ATM regulates (effect not stated) KIF20B by phosphorylation [Matsuoka 2007, PMID 17525332]
- Downstream: ATM regulates (effect not stated) MAD2L1BP by phosphorylation [Matsuoka 2007, PMID 17525332]
- Downstream: ATM regulates (effect not stated) SEC22B by phosphorylation [Matsuoka 2007, PMID 17525332]
- Downstream: ATM regulates (effect not stated) GTF2IRD1 by phosphorylation [Matsuoka 2007, PMID 17525332]
- Downstream: ATM regulates (effect not stated) ZNF592 by phosphorylation [Matsuoka 2007, PMID 17525332]
- Downstream: ATM regulates (effect not stated) AKAP12 by phosphorylation [Matsuoka 2007, PMID 17525332]
- Downstream: ATM regulates (effect not stated) WTAP by phosphorylation [Matsuoka 2007, PMID 17525332]
- Downstream: ATM regulates (effect not stated) ZBTB40 by phosphorylation [Matsuoka 2007, PMID 17525332]
- Downstream: ATM regulates (effect not stated) OXSR1 by phosphorylation [Matsuoka 2007, PMID 17525332]
- Downstream: ATM regulates (effect not stated) CHAF1A by phosphorylation [Matsuoka 2007, PMID 17525332]
- Downstream: ATM regulates (effect not stated) TOM1L1 by phosphorylation [Matsuoka 2007, PMID 17525332]
- Downstream: ATM regulates (effect not stated) RANBP9 by phosphorylation [Matsuoka 2007, PMID 17525332]
- Downstream: ATM regulates (effect not stated) SAE1 by phosphorylation [Matsuoka 2007, PMID 17525332]
- Downstream: ATM regulates (effect not stated) THRAP3 by phosphorylation [Matsuoka 2007, PMID 17525332]
- Downstream: ATM regulates (effect not stated) CASP8AP2 by phosphorylation [Matsuoka 2007, PMID 17525332]
- Downstream: ATM regulates (effect not stated) AKT3 by phosphorylation [Matsuoka 2007, PMID 17525332]
- Downstream: ATM regulates (effect not stated) ZBTB33 by phosphorylation [Matsuoka 2007, PMID 17525332]
- Downstream: ATM regulates (effect not stated) SLK by phosphorylation [Matsuoka 2007, PMID 17525332]
- Downstream: ATM regulates (effect not stated) UBAP2L by phosphorylation [Matsuoka 2007, PMID 17525332]
- Downstream: ATM regulates (effect not stated) NCAPD2 by phosphorylation [Matsuoka 2007, PMID 17525332]
- Downstream: ATM regulates (effect not stated) SETDB1 by phosphorylation [Matsuoka 2007, PMID 17525332]
- Downstream: ATM regulates (effect not stated) ZC3H11A by phosphorylation [Matsuoka 2007, PMID 17525332]
- Downstream: ATM regulates (effect not stated) CEP170 by phosphorylation [Matsuoka 2007, PMID 17525332]
- Downstream: ATM regulates (effect not stated) PJA2 by phosphorylation [Matsuoka 2007, PMID 17525332]
- Downstream: ATM regulates (effect not stated) RIMS3 by phosphorylation [Matsuoka 2007, PMID 17525332]
- Downstream: ATM regulates (effect not stated) DLGAP5 by phosphorylation [Matsuoka 2007, PMID 17525332]
- Downstream: ATM regulates (effect not stated) SEC16A by phosphorylation [Matsuoka 2007, PMID 17525332]
- Downstream: ATM regulates (effect not stated) CGGBP1 by phosphorylation [Matsuoka 2007, PMID 17525332]
- Downstream: ATM regulates (effect not stated) BARX2 by phosphorylation [Matsuoka 2007, PMID 17525332]
- Downstream: ATM regulates (effect not stated) KHSRP by phosphorylation [Matsuoka 2007, PMID 17525332]
- Downstream: ATM regulates (effect not stated) THOC5 by phosphorylation [Matsuoka 2007, PMID 17525332]
- Downstream: ATM regulates (effect not stated) CDK13 by phosphorylation [Matsuoka 2007, PMID 17525332]
- Downstream: ATM regulates (effect not stated) NCOA1 by phosphorylation [Matsuoka 2007, PMID 17525332]
- Downstream: ATM regulates (effect not stated) IRS2 by phosphorylation [Matsuoka 2007, PMID 17525332]
- Downstream: ATM regulates (effect not stated) EIF3D by phosphorylation [Matsuoka 2007, PMID 17525332]
- Downstream: ATM regulates (effect not stated) RIPK2 by phosphorylation [Matsuoka 2007, PMID 17525332]
- Downstream: ATM regulates (effect not stated) TRIM24 by phosphorylation [Matsuoka 2007, PMID 17525332]
- Downstream: ATM regulates (effect not stated) ARID1A by phosphorylation [Matsuoka 2007, PMID 17525332]
- Downstream: ATM regulates (effect not stated) RBM10 by phosphorylation [Matsuoka 2007, PMID 17525332]
- Downstream: ATM regulates (effect not stated) ELL by phosphorylation [Matsuoka 2007, PMID 17525332]
- Downstream: ATM regulates (effect not stated) STK24 by phosphorylation [Matsuoka 2007, PMID 17525332]
- Downstream: ATM regulates (effect not stated) NSMAF by phosphorylation [Matsuoka 2007, PMID 17525332]
- Downstream: ATM regulates (effect not stated) BAP1 by phosphorylation [Matsuoka 2007, PMID 17525332]
- Downstream: ATM regulates (effect not stated) MAD1L1 by phosphorylation [Matsuoka 2007, PMID 17525332]
- Downstream: ATM regulates (effect not stated) PKP4 by phosphorylation [Matsuoka 2007, PMID 17525332]
- Downstream: ATM regulates (effect not stated) RANBP3 by phosphorylation [Matsuoka 2007, PMID 17525332]
- Downstream: ATM regulates (effect not stated) PPFIA1 by phosphorylation [Matsuoka 2007, PMID 17525332]
- Downstream: ATM regulates (effect not stated) ZMYM4 by phosphorylation [Matsuoka 2007, PMID 17525332]
- Downstream: ATM regulates (effect not stated) SCAF11 by phosphorylation [Matsuoka 2007, PMID 17525332]
- Downstream: ATM regulates (effect not stated) EFTUD2 by phosphorylation [Matsuoka 2007, PMID 17525332]
- Downstream: ATM regulates (effect not stated) TRIP12 by phosphorylation [Matsuoka 2007, PMID 17525332]
- Downstream: ATM regulates (effect not stated) EXO1 by phosphorylation. In the second paper it was shown that the enzymatic activity of exo1 is lower after the phosphorylation of S714 by ATM, but on the same time the recruitment of RAD51 to the DSB is higher abd needed this phosphrylation, as the S TO A mutation cause a defective recruitment of RAD51 to the area of the DSB. [Bolderson 2009, PMID 20019063] [Matsuoka 2007, PMID 17525332]
- Downstream: ATM regulates (effect not stated) PRPF3 by phosphorylation [Matsuoka 2007, PMID 17525332]
- Downstream: ATM regulates (effect not stated) PPIG by phosphorylation [Matsuoka 2007, PMID 17525332]
- Downstream: ATM regulates (effect not stated) ZRANB2 by phosphorylation [Matsuoka 2007, PMID 17525332]
- Downstream: ATM regulates (effect not stated) ZNF264 by phosphorylation [Matsuoka 2007, PMID 17525332]
- Downstream: ATM regulates (effect not stated) MED17 by phosphorylation [Matsuoka 2007, PMID 17525332]
- Downstream: ATM regulates (effect not stated) SPAG9 by phosphorylation [Matsuoka 2007, PMID 17525332]
- Downstream: ATM regulates (effect not stated) BAZ1B by phosphorylation [Matsuoka 2007, PMID 17525332]
- Downstream: ATM regulates (effect not stated) TAF1C by phosphorylation [Matsuoka 2007, PMID 17525332]
- Downstream: ATM regulates (effect not stated) FUBP3 by phosphorylation [Matsuoka 2007, PMID 17525332]
- Downstream: ATM regulates (effect not stated) HERC1 by phosphorylation [Matsuoka 2007, PMID 17525332]
- Downstream: ATM regulates (effect not stated) LATS1 by phosphorylation [Matsuoka 2007, PMID 17525332]
- Downstream: ATM regulates (effect not stated) INA by phosphorylation. Shelly [Matsuoka 2007, PMID 17525332]
- Downstream: ATM regulates (effect not stated) SART1 by phosphorylation [Matsuoka 2007, PMID 17525332]
- Downstream: ATM regulates (effect not stated) DNAJA3 by phosphorylation [Matsuoka 2007, PMID 17525332]
- Downstream: ATM regulates (effect not stated) WDR91 by phosphorylation [Matsuoka 2007, PMID 17525332]
- Downstream: ATM regulates (effect not stated) POLL by phosphorylation [Matsuoka 2007, PMID 17525332]
- Downstream: ATM regulates (effect not stated) NCAPH2 by phosphorylation [Matsuoka 2007, PMID 17525332]
- Downstream: ATM regulates (effect not stated) ZBTB44 by phosphorylation [Matsuoka 2007, PMID 17525332]
- Downstream: ATM regulates (effect not stated) ZBTB21 by phosphorylation [Matsuoka 2007, PMID 17525332]
- Downstream: ATM regulates (effect not stated) PSMC3IP by phosphorylation [Matsuoka 2007, PMID 17525332]
- Downstream: ATM regulates (effect not stated) HP1BP3 by phosphorylation [Matsuoka 2007, PMID 17525332]
- Downstream: ATM regulates (effect not stated) AHDC1 by phosphorylation [Matsuoka 2007, PMID 17525332]
- Downstream: ATM regulates (effect not stated) ZNF638 by phosphorylation [Matsuoka 2007, PMID 17525332]
- Downstream: ATM regulates (effect not stated) HTATSF1 by phosphorylation [Matsuoka 2007, PMID 17525332]
- Downstream: ATM regulates (effect not stated) TAOK3 by phosphorylation [Matsuoka 2007, PMID 17525332]
- Downstream: ATM regulates (effect not stated) RNF181 by phosphorylation [Matsuoka 2007, PMID 17525332]
- Downstream: ATM regulates (effect not stated) NUSAP1 by phosphorylation [Matsuoka 2007, PMID 17525332]
- Downstream: ATM regulates (effect not stated) PRKAG2 by phosphorylation [Matsuoka 2007, PMID 17525332]
- Downstream: ATM regulates (effect not stated) UBR5 by phosphorylation [Matsuoka 2007, PMID 17525332]
- Downstream: ATM regulates (effect not stated) THAP4 by phosphorylation [Matsuoka 2007, PMID 17525332]
- Downstream: ATM regulates (effect not stated) NIN by phosphorylation [Matsuoka 2007, PMID 17525332]
- Downstream: ATM regulates (effect not stated) COPS7A by phosphorylation [Matsuoka 2007, PMID 17525332]
- Downstream: ATM regulates (effect not stated) NOSIP by phosphorylation [Matsuoka 2007, PMID 17525332]
- Downstream: ATM regulates (effect not stated) LDLRAP1 by phosphorylation [Matsuoka 2007, PMID 17525332]
- Downstream: ATM regulates (effect not stated) GGA1 by phosphorylation [Matsuoka 2007, PMID 17525332]
- Downstream: ATM regulates (effect not stated) LSM14A by phosphorylation [Matsuoka 2007, PMID 17525332]
- Downstream: ATM regulates (effect not stated) PTPN20 by phosphorylation [Matsuoka 2007, PMID 17525332]
- Downstream: ATM regulates (effect not stated) TOR1AIP1 by phosphorylation [Matsuoka 2007, PMID 17525332]
- Downstream: ATM regulates (effect not stated) CHD5 by phosphorylation [Matsuoka 2007, PMID 17525332]
- Downstream: ATM regulates (effect not stated) ZZZ3 by phosphorylation [Matsuoka 2007, PMID 17525332]
- Downstream: ATM regulates (effect not stated) APPL1 by phosphorylation [Matsuoka 2007, PMID 17525332]
- Downstream: ATM regulates (effect not stated) UBXN7 by phosphorylation [Matsuoka 2007, PMID 17525332]
- Downstream: ATM regulates (effect not stated) KANK2 by phosphorylation [Matsuoka 2007, PMID 17525332]
- Downstream: ATM regulates (effect not stated) SESN1 by phosphorylation [Matsuoka 2007, PMID 17525332]
- Downstream: ATM regulates (effect not stated) AFF4 by phosphorylation [Matsuoka 2007, PMID 17525332]
- Downstream: ATM regulates (effect not stated) PELP1 by phosphorylation [Matsuoka 2007, PMID 17525332]
- Downstream: ATM regulates (effect not stated) TBL2 by phosphorylation [Matsuoka 2007, PMID 17525332]
- Downstream: ATM regulates (effect not stated) DAZAP1 by phosphorylation [Matsuoka 2007, PMID 17525332]
- Downstream: ATM regulates (effect not stated) NARF by phosphorylation [Matsuoka 2007, PMID 17525332]
- Downstream: ATM regulates (effect not stated) SERGEF by phosphorylation [Matsuoka 2007, PMID 17525332]
- Downstream: ATM regulates (effect not stated) GAPVD1 by phosphorylation [Matsuoka 2007, PMID 17525332]
- Downstream: ATM activates (+) RASSF1 by phosphorylation [Hamilton 2009, PMID 19962312]
- Downstream: ATM activates (+) RRM2B by phosphorylation [Chang 2008, PMID 19015526]
- Downstream: ATM activates (+) HERC2 by phosphorylation [Bekker-Jensen 2010, PMID 20023648]
- Downstream: ATM inhibits (-) EXO1 by phosphorylation [Bolderson 2009, PMID 20019063]
- Downstream: ATM regulates (effect not stated) NSL1 by phosphorylation [Matsuoka 2007, PMID 17525332]
- Downstream: ATM regulates (effect not stated) PNKD by phosphorylation [Matsuoka 2007, PMID 17525332]
- Downstream: ATM regulates (effect not stated) PNISR by phosphorylation [Matsuoka 2007, PMID 17525332]
- Downstream: ATM regulates (effect not stated) POLR1A by phosphorylation [Matsuoka 2007, PMID 17525332]
- Downstream: ATM regulates (effect not stated) RNF19A by phosphorylation [Matsuoka 2007, PMID 17525332]
- Downstream: ATM regulates (effect not stated) AHCTF1 by phosphorylation [Matsuoka 2007, PMID 17525332]
- Downstream: ATM regulates (effect not stated) PTPN23 by phosphorylation [Matsuoka 2007, PMID 17525332]
- Downstream: ATM regulates (effect not stated) ZNF318 by phosphorylation [Matsuoka 2007, PMID 17525332]
- Downstream: ATM regulates (effect not stated) CIZ1 by phosphorylation [Matsuoka 2007, PMID 17525332]
- Downstream: ATM regulates (effect not stated) NIPBL by phosphorylation [Matsuoka 2007, PMID 17525332]
- Downstream: ATM regulates (effect not stated) ZMYND8 by phosphorylation [Matsuoka 2007, PMID 17525332]
- Downstream: ATM regulates (effect not stated) EDC4 by phosphorylation [Matsuoka 2007, PMID 17525332]
- Downstream: ATM regulates (effect not stated) ORC6 by phosphorylation [Matsuoka 2007, PMID 17525332]
- Downstream: ATM regulates (effect not stated) ORC3 by phosphorylation [Matsuoka 2007, PMID 17525332]
- Downstream: ATM regulates (effect not stated) ATP6V0A2 by phosphorylation [Matsuoka 2007, PMID 17525332]
- Downstream: ATM regulates (effect not stated) ARL2BP by phosphorylation [Matsuoka 2007, PMID 17525332]
- Downstream: ATM regulates (effect not stated) ACAP2 by phosphorylation [Matsuoka 2007, PMID 17525332]
- Downstream: ATM regulates (effect not stated) ZNF281 by phosphorylation [Matsuoka 2007, PMID 17525332]
- Downstream: ATM regulates (effect not stated) CABIN1 by phosphorylation [Matsuoka 2007, PMID 17525332]